Relations of Homo sapiens RFWD3 in Comparative Toxicogenomics Database, through Pathway Commons
Pathway Commons computed the links between genes from records about chemicals. Many just mean that two genes share a chemical or a treatment in the cited papers.

RFWD3 has its state changed by AQP7 [PMID 11972053, 32406909]; AQP9 [PMID 11972053, 19341753, 32406909]; AS3MT [PMID 28537708, 32406909]; CTSL [PMID 23968587, 32406909]; GSTO1 [PMID 16930657, 32406909]; PNP [PMID 12928150, 19248796, 32406909]; SLCO1B1 [PMID 16479312, 32406909].
RFWD3 is affected by CGP 52608 [PMID 28238834]; Dasatinib [PMID 20579391]; Lactic Acid [PMID 30851411]; Resveratrol [PMID 23557933]; Zinc deficiency [PMID 18593933]; aflatoxin B1 [PMID 22100608, 30157460]; all-trans-retinoic acid [PMID 33167477]; arsenite(3-) [PMID 32406909]; atrazine [PMID 22378314]; benzo[a]pyrene [PMID 22228805, 32234424]; benzo[a]pyrene diol epoxide I [PMID 20382639]; benzo[e]pyrene [PMID 30157460]; bisphenol A [PMID 29275510]; bisphenol F [PMID 31601247]; caffeine [PMID 35688186]; calcitriol [PMID 21592394]; cyclosporin A [PMID 20106945, 21632981, 25562108]; dioxygen [PMID 26516004]; doxorubicin [PMID 29803840]; fulvestrant [PMID 31601247]; lead(0) [PMID 28903495]; methapyrilene [PMID 30157460]; methotrexate [PMID 24449571]; methyl methanesulfonate [PMID 23649840]; paracetamol [PMID 22230336].
RFWD3 is affected by quercetin [PMID 21632981]; sodium arsenite [PMID 28595984, 34032870, 36209798]; sunitinib [PMID 31533062]; testosterone [PMID 21592394].
RFWD3 is in a complex with G3BP1; RORA.